Type: microRNA
Organism: Homo sapiens

Curated causal relations that act on it:
- CCL5 (C-C motif chemokine 5) represses the expression of [this microRNA] by post transcriptional regulation.
  Evidence (PMID 25444917; Homo sapiens, JJ012 cell): These results suggest that CCL5 promotes VEGF-dependent angiogenesis and tumor growth by downregulating miR-199a in vivo.

Regulated entity: hsa-miR-199a-5p
Identifier: URS0000554A4F_9606